A glycan

[Properties]
- Mass: 674.6 (PP-Und)
- Composition: (Gal)1 (LRhaAc)1 (Man)2 (PP-Und)1

The glycan described above: (Gal)1 (LRhaAc)1 (Man)2 (PP-Und)1
KEGG glycan G13155
